Organism: Rattus norvegicus
Source: CORUM 5.0

Subunits:
Actn1
Cask
Iqgap1
Magi2
Nphs1
Sptan1
Sptbn1

Complex: Nephrin multiprotein complex